Merestinib (USAN/INN)
KEGG drug D11763

Properties
- Formula: C30H22F2N6O3
- Exact mass: 552.1721
- Mol weight: 552.5309

Efficacy
- Antineoplastic

Targets
- MET
- AXL
- RON
- MKNK

Pathways of the targets
- MAPK signaling pathway (hsa04010)
- Pathways in cancer (hsa05200)

Classification
- Target-based classification of drugs > Protein kinases > Serine/threonine kinases > CAMK group > MKNK
- Target-based classification of drugs > Protein kinases > Receptor tyrosine kinases (RTK) > MET family > MET
- Target-based classification of drugs > Protein kinases > Receptor tyrosine kinases (RTK) > MET family > RON
- Target-based classification of drugs > Protein kinases > Receptor tyrosine kinases (RTK) > AXL family > AXL

Cross-references
- CAS: 1206799-15-6
- PubChem: 405226629
- PDB-CCD: L1X[PDBj]
